ZSCAN1: innate immunity interactions
Curated in InnateDB. Organism: Homo sapiens.

APP interacts with ZSCAN1 (physical association). protein array, PMID 21832049
ZSCAN1 interacts with GOLGA3 (physical association). anti tag coimmunoprecipitation, epithelial cell, embryonic kidney cell line, PMID 26186194
ZSCAN1 interacts with MZF1 (physical association). anti tag coimmunoprecipitation, epithelial cell, embryonic kidney cell line, PMID 26186194
ZSCAN1 interacts with PGBD1 (physical association). anti tag coimmunoprecipitation, epithelial cell, embryonic kidney cell line, PMID 26186194
ZSCAN1 interacts with PM20D2 (physical association). anti tag coimmunoprecipitation, epithelial cell, embryonic kidney cell line, PMID 26186194
ZSCAN1 interacts with ZNF174 (physical association). anti tag coimmunoprecipitation, epithelial cell, embryonic kidney cell line, PMID 26186194
ZSCAN1 interacts with ZNF213 (physical association). anti tag coimmunoprecipitation, epithelial cell, embryonic kidney cell line, PMID 26186194
ZSCAN1 interacts with ZNF24 (physical association). anti tag coimmunoprecipitation, epithelial cell, embryonic kidney cell line, PMID 26186194
ZSCAN1 interacts with ZNF496 (physical association). anti tag coimmunoprecipitation, epithelial cell, embryonic kidney cell line, PMID 26186194
ZSCAN1 interacts with ZNF498 (physical association). anti tag coimmunoprecipitation, epithelial cell, embryonic kidney cell line, PMID 26186194
ZSCAN1 interacts with ZSCAN18 (physical association). anti tag coimmunoprecipitation, epithelial cell, embryonic kidney cell line, PMID 26186194